Equation: an (8Z,11Z,14Z)-icosatrienoyl-containing glycerolipid + 2 Fe(II)-[cytochrome b5] + O2 + 2 H(+) = (5Z,8Z,11Z,14Z)-eicosatetraenoyl-containing glycerolipid + 2 Fe(III)-[cytochrome b5] + 2 H2O
Left side:
- an (8Z,11Z,14Z)-icosatrienoyl-containing glycerolipid [(8Z,11Z,14Z)-icosatrienoyl-containing glycerolipid]: CHEBI:90076; formula C20H33OR, charge 0; SMILES *C(=O)CCCCCC/C=C\C/C=C\C/C=C\CCCCC
- O2 [dioxygen]: CHEBI:15379; formula O2, charge 0; SMILES O=O
- 2 x Fe(II)-[cytochrome b5]: GENERIC:10438; reactive part Fe(2+) (CHEBI:29033)
- 2 x H(+) [hydron]: CHEBI:15378; formula H, charge 1; SMILES [H+]
Right side:
- (5Z,8Z,11Z,14Z)-eicosatetraenoyl-containing glycerolipid [arachidonoyl-containing glycerolipid]: CHEBI:90077; formula C20H31OR, charge 0; SMILES *C(=O)CCC/C=C\C/C=C\C/C=C\C/C=C\CCCCC
- 2 x Fe(III)-[cytochrome b5]: GENERIC:10439; reactive part Fe(3+) (CHEBI:29034)
- 2 x H2O [water]: CHEBI:15377; formula H2O, charge 0; SMILES O
Reaction SMILES (left to right): *C(=O)CCCCCC/C=C\C/C=C\C/C=C\CCCCC.[Fe+2].[Fe+2].O=O.[H+].[H+]>>*C(=O)CCC/C=C\C/C=C\C/C=C\C/C=C\CCCCC.[Fe+3].[Fe+3].[H]O[H].[H]O[H]
Status: approved, chemically balanced.

Enzymes curated in Swiss-Prot (5 proteins, 5 organisms):
- Mortierella alpina (Oleaginous fungus) (Mortierella renispora): DES1 (O74212; experimental; PMID:9668087)
- Dictyostelium discoideum (Social amoeba): fadB (O96099; curator inference)
- Physcomitrium patens (Spreading-leaved earth moss) (Physcomitrella patens): DES5 (A9SIZ6; curator inference; PMID:16728405)
- Rebecca salina (Marine microalga) (Pavlova salina): D5Des (A4KDP0; curator inference; PMID:17291553)
- Thraustochytrium sp: Fad5 (Q8S3C1; curator inference; PMID:11397798)

Literature: PMID:17291553, PMID:9668087, PMID:16728405

Enzyme classification: EC 1.14.19.30, acyl-lipid (8-3)-desaturase
Gene Ontology function: GO:0102866 acyl-lipid (8-3)-desaturase activity
Cross-references: MetaCyc RXN-8346
Rhea entry RHEA:46260.
